Target: mGlu1 receptor
Class: G protein-coupled receptor
Family: Metabotropic glutamate receptors
Genes: human GRM1; mouse Grm1; rat Grm1

Ligands:
1. Endogenous: L-glutamic acid (agonist; pEC50 4.8-5.0; human; PMID 10443583)
2. Endogenous: L-glutamic acid (agonist, full agonist; pKi 6.4-6.5; rat; PMID 12695537, 11080213)
3. (1S,3R)-ACPD (agonist, full agonist; pKi 5.5-6.1; rat; PMID 12695537, 7690672, 11080213)
4. (S)-3HPG (agonist, partial agonist; pIC50 4.9; rat; PMID 11080213)
5. 3,5-DHPG (agonist, full agonist; pKi 5.8; rat; PMID 12695537, 8035201)
6. L-CCG-I (agonist, full agonist; pKi 5.6; rat; PMID 11080213)
7. [3H]quisqualate (agonist, full agonist; pKd 7.5-7.7; rat; PMID 12695537, 12509432)
8. ibotenic acid (agonist, full agonist; pKi 5.9-6.4; rat; PMID 7690672, 11080213)
9. quisqualate (agonist, full agonist; pKi 7.5-8.0; rat; PMID 12695537, 11080213)
10. 3,5-dimethyl PPP (allosteric modulator, negative, selective; pIC50 7.8; rat; PMID 12470711)
11. cis-10 [PMID: 15771457] (allosteric modulator, negative; pIC50 7.0; human; PMID 15771457)
12. A-794278 (allosteric modulator, negative; pIC50 8.0; human; PMID 16279797)
13. A-794278 (allosteric modulator, negative; pKi 8.3; rat; PMID 18054908)
14. A-794282 (allosteric modulator, negative; pIC50 8.5; human; PMID 16279797)
15. A-794282 (allosteric modulator, negative; pIC50 8.3; rat; PMID 18054908)
16. A-841720 (allosteric modulator, negative; pIC50 9.0-9.0; rat; PMID 18054908, 16809035)
17. A-841720 (allosteric modulator, negative, selective; pIC50 8.0; human; PMID 16279797)
18. A-850002 (allosteric modulator, negative; pIC50 7.4; rat; PMID 18054908)
19. A-850002 (allosteric modulator, negative; pIC50 7.4; human; PMID 16279797)
20. BAY 367620 (allosteric modulator, negative, selective; pIC50 6.8-8.0; rat; PMID 12695537, 11306677)
21. BAY 367620 (allosteric modulator, negative, selective; pKi 9.5; rat; PMID 11306677)
22. CFMMC (allosteric modulator, negative; pIC50 7.3; human; PMID 19559036)
23. CFMTI (allosteric modulator, negative; pIC50 8.6; human; PMID 19359526)
24. CPCCOEt (allosteric modulator, negative; pKi 5.3; rat; PMID 12695537)
25. CPCCOEt (allosteric modulator, negative; pEC50 5.3; rat; PMID 11961143)
26. CPCCOEt (allosteric modulator, negative, selective; pIC50 5.2-5.8; human; PMID 10051528)
27. DM-PPP (allosteric modulator, negative; pIC50 7.8; rat; PMID 12470711)
28. EM-TBPC (allosteric modulator, negative, selective; pIC50 6.9; rat; PMID 12509432)
29. EM-TBPC (allosteric modulator, negative, selective; pKi 7.8; rat; PMID 12509432)
30. FITM (allosteric modulator, negative; pKi 8.3; rat; PMID 22316010)
31. FPTQ (allosteric modulator, negative; pKi 7.9; rat; PMID 21172734)
32. FTIDC (allosteric modulator, negative; pIC50 8.2; human; PMID 17360958)
33. FTIDC (allosteric modulator, negative; pIC50 8.3; rat; PMID 17360958)
34. JNJ-16567083 (allosteric modulator, negative; pKi 8.9; rat; PMID 16078827)
35. JNJ16259685 (allosteric modulator, negative, selective; pIC50 8.9; human; PMID 15555631)
36. LY456066 (allosteric modulator, negative; pKi 6.8; rat; PMID 19559036)
37. LY456066 (allosteric modulator, negative; pIC50 7.5; human; PMID 19559036)
38. LY456236 (allosteric modulator, negative, selective; pIC50 6.9; human; PMID 24798819)
39. MK-5435 (allosteric modulator, negative; pIC50 8.4; human; PMID 20524178)
40. NPS2390 (allosteric modulator, negative; pKi 8.9; rat; PMID 12695537)
41. PHCCC (allosteric modulator, positive, selective; human)
42. R214127 (allosteric modulator, negative; pIC50 8.0; human; PMID 12695537)
43. R214127 (allosteric modulator, negative; pKi 8.9; rat; PMID 12695537)
44. Ro01-6128 (allosteric modulator, positive, selective; pKi 7.5-7.7; rat; PMID 11606768)
45. Ro0711401 (allosteric modulator, positive; pEC50 7.2; rat; PMID 19233648)
46. Ro67-4853 (allosteric modulator, positive, selective; pKi 5.1; rat; PMID 11606768)
47. Ro67-7476 (allosteric modulator, positive, selective; pKi 7.5-7.9; rat; PMID 11606768)
48. VU-71 (allosteric modulator, positive; pEC50 5.6; rat; PMID 16099654)
49. VU0469650 (allosteric modulator, negative; pIC50 7.0; human; PMID 23727046)
50. VU0483605 (allosteric modulator, positive; pEC50 6.4; human; PMID 25137254)
51. VU0483605 (allosteric modulator, positive; pKB 6.0; PMID 29514854)
52. YM-202074 (allosteric modulator, negative; pIC50 8.1; rat; PMID 18164695)
53. YM-202074 (allosteric modulator, negative; pKi 7.7; rat; PMID 18164695)
54. YM298198 (allosteric modulator, negative; pIC50 7.8; rat; PMID 15976016)
55. YM298198 (allosteric modulator, negative; pIC50 6.9; human; PMID 19559036)
56. [11C]MMTP (allosteric modulator, negative; pKi 9.2; rat; PMID 20494576)
57. [11C]MMTP (allosteric modulator, negative; pIC50 8.0; human; PMID 20494576)
58. [18F]FITM (allosteric modulator, negative; pIC50 8.3; human; PMID 21470858)
59. [18F]FITM (allosteric modulator, negative; pKi 9.1; rat; PMID 21470858)
60. [18F]FPIT (allosteric modulator, negative; pIC50 8.3; rat; PMID 21668889)
61. [18F]MK-1312 (allosteric modulator, negative; pIC50 8.4; human; PMID 20524178)
62. [3H]EM-TBPC (allosteric modulator, positive; pKd 8.2; rat; PMID 12509432)
63. [3H]R214127 (allosteric modulator, negative; pKd 9.0; human; PMID 12695537)
64. [3H]YM298198 (allosteric modulator, negative; pKd 7.5; rat; PMID 15976016)
65. compound 10i [PMID: 23084894] (allosteric modulator, negative; pIC50 8.2; human; PMID 23084894)
66. compound 11c [PMID: 17929793] (allosteric modulator, negative; pKi 9.0; rat; PMID 17929793)
67. compound 11c [PMID: 17929793] (allosteric modulator, negative; pIC50 8.3; human; PMID 17929793)
68. compound 11q [PMID: 19433355] (allosteric modulator, negative; pKi 8.5; rat; PMID 19433355)
69. compound 11q [PMID: 19433355] (allosteric modulator, negative; pIC50 9.1; human; PMID 19433355)
70. compound 11s [PMID: 19433355] (allosteric modulator, negative; pIC50 8.7; human; PMID 19433355)
71. compound 11s [PMID: 19433355] (allosteric modulator, negative; pKi 8.3; rat; PMID 19433355)
72. compound 12e [PMID: 22266036] (allosteric modulator, negative; pIC50 7.9; human; PMID 22266036)
73. compound 12e [PMID: 22266036] (allosteric modulator, negative; pKi 8.3; rat; PMID 22266036)
74. compound 22 [PMID: 17276684] (allosteric modulator, negative; pKi 8.4; human; PMID 17276684)
75. compound 22 [PMID: 17276684] (allosteric modulator, negative; pIC50 6.8; rat; PMID 17276684)
76. compound 22 [PMID: 19289283] (allosteric modulator, negative; pIC50 8.5; rat; PMID 19289283)
77. compound 23c [PMID: 17929793] (allosteric modulator, negative; pIC50 8.6; human; PMID 17929793)
78. compound 23c [PMID: 17929793] (allosteric modulator, negative; pKi 9.4; rat; PMID 17929793)
79. compound 23e [PMID: 17929793] (allosteric modulator, negative; pKi 8.8; rat; PMID 17929793)
80. compound 23e [PMID: 17929793] (allosteric modulator, negative; pIC50 8.5; human; PMID 17929793)
81. compound 23h [PMID: 17929793] (allosteric modulator, negative; pKi 8.8; rat; PMID 17929793)
82. compound 23h [PMID: 17929793] (allosteric modulator, negative; pIC50 8.7; human; PMID 17929793)
83. compound 23i [PMID: 17929793] (allosteric modulator, negative; pIC50 8.8; human; PMID 17929793)
84. compound 24 [PMID: 20346665] (allosteric modulator, negative; pIC50 8.7; human; PMID 20346665)
85. compound 24 [PMID: 20346665] (allosteric modulator, negative; pKi 6.9; human; PMID 20346665)
86. compound 24 [PMID: 20346665] (allosteric modulator, negative; pKi 6.9; rat; PMID 20346665)
87. compound 27 [PMID: 20346665] (allosteric modulator, negative; pKi 8.1; rat; PMID 20346665)
88. compound 27 [PMID: 20346665] (allosteric modulator, negative; pIC50 7.6; human; PMID 20346665)
89. compound 29 [PMID: 17064898] (allosteric modulator, negative; pKi 8.0; rat; PMID 17064898)
90. compound 29 [PMID: 17064898] (allosteric modulator, negative; pIC50 8.1; rat; PMID 17064898)
91. compound 2f [PMID: 17532216] (allosteric modulator, negative; pKi 6.9; human; PMID 17532216)
92. compound 3 [PMID: 12470711] (allosteric modulator, negative; pIC50 7.8; rat; PMID 12470711)
93. compound 32 [PMID: 19289283] (allosteric modulator, negative; pIC50 8.2; rat; PMID 19289283)
94. compound 3a [PMID: 16099654] (allosteric modulator, positive; pEC50 7.2; rat; PMID 16099654)
95. compound 4b [PMID: 16099654] (allosteric modulator, positive; pEC50 7.2; rat; PMID 16099654)
96. compound 9a [PMID: 22266036] (allosteric modulator, negative; pKi 8.4; human; PMID 22266036)
97. compound 9a [PMID: 22266036] (allosteric modulator, negative; pIC50 8.2; human; PMID 22266036)
98. compound 9n [PMID: 23084894] (allosteric modulator, negative; pIC50 8.2; human; PMID 23084894)
99. (+)-MCPG (antagonist; pKi 3.8; rat; PMID 12695537)
100. (S)-4C3HPG (antagonist; pKi 5.8-6.0; human; PMID 12695537, 11080213)
101. (S)-(+)-CBPG (antagonist, selective; pIC50 4.2; rat; PMID 10428410)
102. (S)-4CPG (antagonist; pKi 5.4; rat; PMID 12695537)
103. (S)-TBPG (antagonist, selective; pIC50 4.2; rat; PMID 11249114)
104. 3-MATIDA (antagonist, selective; pIC50 5.2; rat; PMID 12015200)
105. AIDA (antagonist, selective; pA2 4.2; human; PMID 9152378)
106. AIDA (antagonist; pKi 4.0; rat; PMID 12695537)
107. DCG-IV (antagonist; pKi 4.1; rat; PMID 11080213)
108. LY341495 (antagonist; pKi 7.8; human; PMID 9680254)
109. LY367385 (antagonist, selective; pKi 5.9; rat; PMID 12695537)
110. LY367385 (antagonist; pIC50 5.1; human)
111. [11C]JNJ-16567083 (antagonist, selective; pKi 9.1; rat; PMID 16078827)